Mechanisms involved in controlling RNA virus-induced intestinal inflammation
Mechanisms involved in controlling RNA virus-induced intestinal inflammation. Evan Zhang, et al. Cell Mol Life Sci. 2022;79(6):313. PMC9125963, F4

Host PRRs sense enteric RNA viruses to induce inflammasome activation signaling pathway. Entering by enteric RNA viruses, including rotavirus and reovirus, introduces dsRNA in the cytoplasm. The host PRRs in the cytoplasm, including DHX9, DHX15 and DHX33, recognize the RNA molecules and trigger the activation of inflammasome containing ASC (apoptosis-associated speck-like protein containing a caspase recruitment domain), pro-caspase1 and NLRP9b (the NACHT, LRR, and PYD domains-containing protein 9b), NLRP6 or NLRP3, which results in cleavage of pro-caspase1 into active caspase1. The active caspase 1 mediates maturation and secretion of IL-18 and IL-1β cytokines by cleavage of pro-IL-18 and pro-IL-1β. Additionally, active caspase 1 can provoke a lytic form of cell death termed pyroptosis through cleavage of its substrate Gasdermin D (GSDMD) into GSDMD N-terminus that forms pores in the cellular membrane

Text mining of the figure suggests these Homo sapiens genes: DHX9, DHX15, NLRP6, DHX33, NLRP3, GSDMD
